Regulon: CggR regulon
Species: Lactobacillus johnsonii NCC 533
Database: RegPrecise 3
Biological process: Glycolysis
Effector: Fructose-1,6-bisphosphate
Regulator family: SorC
Regulator locus tag: LJ0871
Regulog: CggR - Lactobacillaceae
Regulator type: Transcription factor
Regulation mode: repressor
Size: 5 genes in 1 operons
Method: comparative genomics reconstruction; positions are relative to the first gene's start codon

Regulated operons:
Operon cggR-gap-pgk-tpiA-enoA1
  Site: TGGACTCGGATTTAACCTTGTTGCAAAGCTTAGTTCC at 1 (score 6.1)
  cggR (LJ0871): Transcriptional regulator of central glycolytic gene, SorC family
  gap (LJ0872): NAD-dependent glyceraldehyde-3-phosphate dehydrogenase (EC 1.2.1.12)
  pgk (LJ0873): Phosphoglycerate kinase (EC 2.7.2.3)
  tpiA (LJ0874): Triosephosphate isomerase (EC 5.3.1.1)
  enoA1 (LJ0875): Enolase (EC 4.2.1.11)
